Transcriptomic studies reveal a key metabolic pathway contributing to a well-maintained photosynthetic system under drought stress in foxtail millet (Setaria italica L.)
Transcriptomic studies reveal a key metabolic pathway contributing to a well-maintained photosynthetic system under drought stress in foxtail millet (Setaria italica L.). Weiping Shi, et al. PeerJ. 2018;6:e4752. PMC5947103, F5

Pearson’s correlation coefficient |PCC| ≥ 0.93. The genes were categorized into five groups, with different colors representing different functional annotations: (A) signal transduction (pink), (B) phytohormones (green), (C) transcription factors (light pink), (D) redox (purple) and osmotic adjustment (dark blue), (E) photosynthesis (light blue).
